anaerobic energy metabolism (invertebrates, cytosol) (MetaCyc pathway)

8 reactions in ModelSEED biochemistry, ordered through shared intermediates.

1. 2-Oxoglutarate + L-Alanine <=> Pyruvate + L-Glutamate
  L-Alanine:2-oxoglutarate aminotransferase, rxn00191; EC 2.6.1.2; dG'0 0.2 +/- 0.2 kcal/mol (openTECR)
2. ATP + Pyruvate <=> ADP + Phosphoenolpyruvate + H+
  ATP:pyruvate 2-O-phosphotransferase, rxn00148; EC 2.7.1.40; dG'0 4.7 +/- 1.1 kcal/mol (openTECR)
3. Oxaloacetate + GTP <=> CO2 + GDP + Phosphoenolpyruvate
  GTP:oxaloacetate carboxy-lyase (adding GTP;phosphoenolpyruvate-forming), rxn00305; EC 4.1.1.32
4. Oxaloacetate + ITP <=> CO2 + Phosphoenolpyruvate + IDP
  ITP:oxaloacetate carboxy-lyase (adding ITP; phosphoenolpyruvate-forming), rxn00519; EC 4.1.1.32
5. NAD + L-Malate <=> NADH + Oxaloacetate + H+
  (S)-malate:NAD+ oxidoreductase, rxn00248; EC 1.1.1.299, 1.1.1.37; dG'0 5.6 +/- 1.1 kcal/mol (openTECR)
6. 2-Oxoglutarate + L-Aspartate <=> L-Glutamate + Oxaloacetate
  L-Aspartate:2-oxoglutarate aminotransferase, rxn00260; EC 2.6.1.1; dG'0 1.1 +/- 0.1 kcal/mol (openTECR)
7. L-Alanine <=> D-Alanine
  alanine racemase, rxn00283; EC 5.1.1.1; dG'0 -0.0 +/- 0.1 kcal/mol (openTECR)
8. ADP + H+ => ATP + Pyruvate
  unnamed reaction, rxn47178; dG'0 -293.0 +/- 1.5 kcal/mol (dGPredictor)

Classes: ; Generation of Precursor Metabolite and Energy

Contained in: superpathway of anaerobic energy metabolism (invertebrates)

Contains: L-alanine biosynthesis II; L-alanine degradation III; L-aspartate biosynthesis; L-aspartate degradation I; L-aspartate degradation II